A lipid-related gene of Arabidopsis thaliana (LIPID MAPS Proteome Database).

EC Number: 2.3.1.41
Summary: Encodes a plastidic beta-ketoacyl-ACP synthase II, involved in fatty acid elongation from 16:0-ACP to 18:0-ACP. Homozygous knock-out mutants are embryo lethal, indicating early embryo development is sensitive to elevated 16:0.
Catalytic Activity: Acyl-[acyl-carrier-protein] + malonyl-[acyl- carrier-protein] = 3-oxoacyl-[acyl-carrier-protein] + CO(2) + [acyl-carrier-protein]. {ECO:0000269 PubMed:12232312}.
Disruption Phenotype: Lethal when homozygous due to embryo abortion before the torpedo stage. Converts temperate oilseed composition (rich in unsaturated 18-carbon fatty acids) to that of a palm-like tropical oil (enriched in saturated 16-carbon fatty acids). {ECO:0000269 PubMed:17360594, ECO:0000269 PubMed:18506098}.
Function: Essential protein that catalyzes the condensation reaction of fatty acid synthesis by the addition to an acyl acceptor of two carbons from malonyl-ACP. Specific for elongation from C-16 and C-16 to unsaturated C-18 fatty acids. Confers resistance to low temperatures by maintaining chloroplast membranes integrity. Involved in the regulation of fatty acids ratios during seed metabolism. Required for embryo development, especially at the transition from the globular to the heart stage. {ECO:0000269 PubMed:12148534, ECO:0000269 PubMed:12232312, ECO:0000269 PubMed:12242349, ECO:0000269 PubMed:17360594, ECO:0000269 PubMed:18506098, ECO:0000269 PubMed:9046588}.
Similarity: Belongs to the beta-ketoacyl-ACP synthases family. {ECO:0000305}.
Subcellular Location: Plastid, chloroplast stroma {ECO:0000269 PubMed:18431481, ECO:0000269 PubMed:20061580}.
Subunit: Homodimer. {ECO:0000250}.
Tissue Specificity: Mostly expressed in siliques, and, to a lower extent, in leaves, stems, flower buds, and flowers. {ECO:0000269 PubMed:18506098}.
KEGG pathways: Biotin metabolism; Fatty acid biosynthesis; Fatty acid metabolism
GO function: 3-oxoacyl-[acyl-carrier-protein] synthase activity (IDA)
GO process: cold acclimation (IMP); embryo development ending in seed dormancy (IMP); fatty acid biosynthetic process (IDA); unsaturated fatty acid biosynthetic process (TAS)
GO component: chloroplast (IDA); chloroplast stroma (IDA); plastid (ISS)
Domains: 3-oxoacyl-[acyl-carrier-protein] synthase 2; Beta-ketoacyl synthase, C-terminal; Beta-ketoacyl synthase, N-terminal; Beta-ketoacyl synthase, active site; Thiolase-like; Thiolase-like, subgroup

Name of this entry: FAB1, 3-oxoacyl-[acyl-carrier-protein] synthase II (Arabidopsis thaliana).